Pathway: 7-cyano-7-deazaguanine biosynthesis
Organism: Geotalea uraniireducens (strain Rf4) (Geobacter uraniireducens)

Class: Purine metabolism

Member: 7-cyano-7-deazaguanine synthase, gene queC (Gura_4046), UniProt A5G8S2, EC 6.3.4.20
  7-carboxy-7-carbaguanine + NH4(+) + 2 ATP => 7-cyano-7-carbaguanine + 2 AMP + 2 diphosphate + 2 H(+) [RHEA:27982]
  7-carboxy-7-carbaguanine + ATP + H(+) => 7-carboxyadenylyl-7-carbaguanine + diphosphate [RHEA:85175]
  7-carboxyadenylyl-7-carbaguanine + NH4(+) => 7-amido-7-carbaguanine + AMP + 2 H(+) [RHEA:85179]
  7-amido-7-carbaguanine + ATP => 7-iminomethyladenylyl-7-carbaguanine + diphosphate [RHEA:85183]
  7-iminomethyladenylyl-7-carbaguanine => 7-cyano-7-carbaguanine + AMP + H(+) [RHEA:85187]
  Cofactors: Zn(2+)
  Function: Catalyzes the ATP-dependent conversion of 7-carboxy-7-deazaguanine (CDG) to 7-cyano-7-deazaguanine (preQ(0)).
  Evidence for the pathway: by sequence model
